Reaction: Unknown (MNXM1104963) + diphosphate (MNXM11) + AMP (MNXM728294) = glycolate (MNXM222) + ATP (MNXM3) + (R)-pantoate (MNXM593)
Not balanced or not checked.

The same reaction in each source database:
- SABIO-RK: ATP + Glycolate + (R)-Pantoate = Unknown + Diphosphate + AMP

Names: pantoate--beta-alanine ligase (AMP-forming)
EC numbers: 6.3.2.1 (pantoate--beta-alanine ligase (AMP-forming))
Source identifiers: SABIO-RK 7768
MetaNetX MNXR133458
